Organism: Neisseria meningitidis serogroup C / serotype 2a (strain ATCC 700532 / DSM 15464 / FAM18)

Member: Anhydro-N-acetylmuramic acid kinase, gene anmK (NMC1788), UniProt A1KVQ5, EC 2.7.1.170
  1,6-anhydro-N-acetyl-beta-muramate + ATP + H2O = N-acetyl-D-muramate 6-phosphate + ADP + H(+) [RHEA:24952]
  Evidence for the pathway: by sequence model

Pathway: 1,6-anhydro-N-acetylmuramate degradation (amino-sugar metabolism) in Neisseria meningitidis serogroup C / serotype 2a (strain ATCC 700532 / DSM 15464 / FAM18).
